FUT10 (Homo sapiens): relations recorded in Comparative Toxicogenomics Database
Pathway Commons computed the links between genes from records about chemicals. Many just mean that two genes share a chemical or a treatment in the cited papers.

FUT10 has its state changed by CXCL8 [PMID 25435355, 28238931]; HSPA1A [PMID 25435355, 31730894].
FUT10 is affected by CGP 52608 [PMID 28238834]; N(alpha)-methyl-L-tryptophan [PMID 31054353]; all-trans-retinoic acid [PMID 33167477]; benzo[a]pyrene [PMID 25435355, 27901495]; bisphenol A [PMID 31601247]; butanal [PMID 26079696]; cisplatin [PMID 27392435]; copper(II) sulfate [PMID 19549813]; dicrotophos [PMID 28302478]; doxorubicin [PMID 29803840]; fulvestrant [PMID 31601247]; melphalan [PMID 22363485]; methyl methanesulfonate [PMID 23649840]; paracetamol [PMID 26690555]; sodium arsenite [PMID 29319823]; valproic acid [PMID 28001369].
FUT10 is in a complex with RORA.